Reaction: 2-hydroxy-2-(2-methylidenecyclopropyl)butanedioic acid = 2-hydroxy-3-(2-methylidenecyclopropyl)butanedioic acid
Mass and charge balanced.
Compounds:
- 2-hydroxy-2-(2-methylidenecyclopropyl)butanedioic acid (MNXM10009; chebi:139384), C8H10O5, charge 0, SMILES C=C1CC1C(O)(CC(=O)O)C(=O)O
- 2-hydroxy-3-(2-methylidenecyclopropyl)butanedioic acid (MNXM9830; chebi:133310), C8H10O5, charge 0, SMILES C=C1CC1C(C(=O)O)C(O)C(=O)O

The same reaction in each source database:
- MetaCyc: 3-hydroxy-3-carboxy-4,5-cyclopropylhex-5-enoate => 2-hydroxy-3-carboxy-4,5-cyclopropylhex-5-enoate
- ModelSEED: 2-hydroxy-2-(2-methylidenecyclopropyl)butanedioic acid = 2-hydroxy-3-(2-methylidenecyclopropyl)butanedioic acid

Names: RXN-9172.c
EC numbers: 5.-.-.-; 5.4.4
Source identifiers: MetaCyc RXN-9172, ModelSEED rxn25416
MetaNetX MNXR122674
